Organism: Rickettsia rickettsii (strain Iowa)

Sub-pathway: (S)-tetrahydrodipicolinate from L-aspartate
Step 3 of 4: 4-hydroxy-tetrahydrodipicolinate synthase, gene dapA (RrIowa_0709), UniProt B0BXJ1, EC 4.3.3.7
  L-aspartate 4-semialdehyde + pyruvate = (2S,4S)-4-hydroxy-2,3,4,5-tetrahydrodipicolinate + H2O + H(+) [RHEA:34171]
  Location: Cytoplasm
  Function: Catalyzes the condensation of (S)-aspartate-beta-semialdehyde [(S)-ASA] and pyruvate to 4-hydroxy-tetrahydrodipicolinate (HTPA).
  Evidence for the pathway: by sequence model

Sub-pathway: LL-2,6-diaminopimelate from (S)-tetrahydrodipicolinate (succinylase route)
Step 3 of 3: Succinyl-diaminopimelate desuccinylase, gene dapE (RrIowa_1579), UniProt B0BVN5, EC 3.5.1.18
  N-succinyl-(2S,6S)-2,6-diaminopimelate + H2O = (2S,6S)-2,6-diaminopimelate + succinate [RHEA:22608]
  Cofactors: Zn(2+), Co(2+)
  Function: Catalyzes the hydrolysis of N-succinyl-L,L-diaminopimelic acid (SDAP), forming succinate and LL-2,6-diaminopimelate (DAP), an intermediate involved in the bacterial biosynthesis of lysine and meso-diaminopimelic acid, an essential component of bacterial cell walls.
  Evidence for the pathway: by sequence model

Sub-pathway: DL-2,6-diaminopimelate from LL-2,6-diaminopimelate
Step 1 of 1: Diaminopimelate epimerase, gene dapF (RrIowa_0691), UniProt B0BXH3, EC 5.1.1.7
  (2S,6S)-2,6-diaminopimelate = meso-2,6-diaminopimelate [RHEA:15393]
  Location: Cytoplasm
  Evidence for the pathway: by sequence model

Pathway: L-lysine biosynthesis via DAP pathway (amino-acid biosynthesis) in Rickettsia rickettsii (strain Iowa).
